Phylloquinone biosynthesis: steps and enzymes across species

Class: Cofactor biosynthesis. Curated in 37 organisms.

Members:
- 1,4-dihydroxy-2-naphthoyl-CoA hydrolase (EC 3.1.2.28), 32 proteins: 1,4-dihydroxy-2-naphthoyl-CoA + H2O = 1,4-dihydroxy-2-naphthoate + CoA + H(+)
- 2-succinyl-5-enolpyruvyl-6-hydroxy-3-cyclohexene-1-carboxylate synthase (EC 2.2.1.9), 31 proteins: isochorismate + 2-oxoglutarate + H(+) = 5-enolpyruvoyl-6-hydroxy-2-succinyl-cyclohex-3-ene-1-carboxylate + CO2
- 2-phytyl-1,4-naphtoquinone methyltransferase (EC 2.1.1.329), 7 proteins: demethylphylloquinol + S-adenosyl-L-methionine = phylloquinol + S-adenosyl-L-homocysteine + H(+)
- o-succinylbenzoate synthase (EC 4.2.1.113), 4 proteins: (1R,6R)-6-hydroxy-2-succinyl-cyclohexa-2,4-diene-1-carboxylate = 2-succinylbenzoate + H2O
- 1,4-dihydroxy-2-naphthoyl-CoA thioesterase 1 (EC 3.1.2.-), 1 protein
- 1,4-dihydroxy-2-naphthoyl-CoA thioesterase 2 (EC 3.1.2.-), 1 protein
- 2-carboxy-1,4-naphthoquinone phytyltransferase (EC 2.5.1.130), 1 protein: 2-carboxy-1,4-naphthoquinone + phytyl diphosphate + H(+) = demethylphylloquinone + CO2 + diphosphate
- Demethylphylloquinone reductase NdbB (EC 1.6.5.12), 1 protein: demethylphylloquinone + NADPH + H(+) = demethylphylloquinol + NADP(+)
